Organism: Homo sapiens

Regulation collected from pathway and interaction resources:
MYC (Myc proto-oncogene protein) activates [this gene product] [SPIKE; PMID 17093053]
AR (Androgen receptor) regulates transcription of [this gene product] [HTRIdb; PMID 20610535]
NR1I2 (Nuclear receptor subfamily 1 group I member 2) induces transcription of [this gene product] [HTRI, HTRIdb, DoRothEA confidence D; PMID 19129222]
Binding partners, no direction known: [this gene product] [BioGRID, HINT, HPRD; PMID 6778858]; TLR10 [HPRD, InnateDB; PMID 16482509]

Intercellular roles and location: intracellular

Target: GLDC
Identifier: P23378
Protein name: Glycine dehydrogenase (decarboxylating), mitochondrial